# 1,3-alpha-isomaltosidase
EC 3.2.1.204
Class: Hydrolases > Glycosylases > Glycosidases, i.e. enzymes that hydrolyse O- and S-glycosyl compounds
Systematic name: 1,3-alpha-isomaltohydrolase (configuration-retaining)

## Reaction
  cyclobis-(1->6)-alpha-nigerosyl + 2 H2O = 2 isomaltose (overall reaction)
  (1a) cyclobis-(1->6)-alpha-nigerosyl + H2O = alpha-isomaltosyl-(1->3)-isomaltose
  (1b) alpha-isomaltosyl-(1->3)-isomaltose + H2O = 2 isomaltose

## Reactions in KEGG
  Cyclobis-1,6-alpha-nigerosyl + 2 H2O <=> 2 Isomaltose (R11788)
  Cyclobis-1,6-alpha-nigerosyl + H2O <=> alpha-Isomaltosyl-1,3-isomaltose (R11789)
  alpha-Isomaltosyl-1,3-isomaltose + H2O <=> 2 Isomaltose (R11790)

## Substrates
  cyclobis-(1->6)-alpha-nigerosyl; H2O; alpha-isomaltosyl-(1->3)-isomaltose

## Products
  isomaltose; alpha-isomaltosyl-(1->3)-isomaltose

## Comment
  The enzyme, characterized from the bacteria Bacillus sp. NRRL B-21195 and Kribbella flavida, participates in the degradation of starch. The cyclic tetrasaccharide cyclobis-(1->6)-alpha-nigerosyl is formed from starch extracellularly and imported into the cell, where it is degraded to glucose.

## Orthologs
  1,3-alpha-isomaltosidase (K22307)

## History
  EC 3.2.1.204 created 2017

## References
  Kim YK et al. Purification and characterization of an intracellular cycloalternan-degrading enzyme from Bacillus sp. NRRL B-21195. Carbohydr Res 339:1179-84 (2004) PMID:15063208
  Tagami T et al. Two Novel Glycoside Hydrolases Responsible for the Catabolism of Cyclobis-(1-->6)-alpha-nigerosyl. J Biol Chem 291:16438-47 (2016) PMID:27302067
